Acquired dependency on a molecular network encoded on chromosome 5q and involving TRAF6, p62, and NFKB
Genomic instability establishes dependencies on acquired gene regulatory networks: A novel role of p62 in myeloid malignancies with del(5q). Jing Fang, et al. Mol Cell Oncol. 2015 Oct-Dec;2(4):e1014219. PMC4905351, F1

Acquired dependency on a molecular network encoded on chromosome 5q and involving TRAF6, p62, and NF-κB. (A) Differentially expressed genes residing within the deleted region on chr 5q were identified by comparing gene expression profiles of CD34+ BM cells from del(5q) MDS/AML patients and normal CD34+ controls (adapted from Pellegatti et al.) (left). Pathway analysis was performed to generate a list of potentially targetable gene regulatory networks (right). Shown is a molecular network of genes that are overexpressed from the intact 5q allele. The molecular network is predicted to regulate NF-κB. In addition, the genes within the molecular network are enriched for NF-κB target genes, implicating an NF-κB feed-forward loop (right). (B) Model of an intrachromosomal network involving miR-146a/p62/TRAF6/NF-κB in HR del(5q) MDS/AML. miR-146a deletion results in derepression of TRAF6 protein. TRAF6 overexpression results in activation of NF-κB. NF-κB transcription factors induce p62 expression from the remaining allele within del(5q). p62 is an important cofactor for sustaining NF-κB activation through its TRAF6-binding domain. The p62/TRAF6 signaling complex and subsequent NF-κB activation can be inhibited by disrupting p62 and TRAF6 binding. AML, acute myeloid leukemia; BM, bone marrow; del(5q), deletion of chromosome 5q; HR, high-risk; MDS, myelodysplastic syndrome; p62, sequestosome 1/SQSTM1; TRAF6, TNF receptor-associated factor 6.

Automatic matches of the figure's words to Homo sapiens gene names (unchecked): GNB1, PAFAH1B1, YWHAE, SF3B1, TET2, ASXL1, MIR146A, TRAF6, GTF2H1, SQSTM1, KHDRBS1, NUP62, DCTN4, NFKB1
